rutin biosynthesis

4 reactions in ModelSEED biochemistry, ordered through shared intermediates.

1. dihydroflavonol,2-oxoglutarate:oxygen oxidoreductase (rxn01559): O2 + 2-Oxoglutarate + Taxifolin => H2O + CO2 + Succinate + Quercetin. EC 1.14.11.23
2. RXN1F-462.c (rxn26525): Quercetin + UDP-GLUCOSE <=> UDP + 2 H+ + glucosyl 3-quercetin. EC 2.4.1.91
3. RXN-8449.c (rxn24931): UDP-L-rhamnose + glucosyl 3-quercetin <=> UDP + H+ + Rutin. EC 2.4.1.159; dG'0 -3.7 +/- 0.5 kcal/mol (eQuilibrator)
4. flavonol 3-O-glucosyltransferase (rxn36718): UDP-glucose + Quercetin <=> UDP + 2 H+ + glucosyl 3-quercetin. EC 2.4.1.91

Classes: Flavonol Biosynthesis; Flavonoid Biosynthesis; Phenylpropanoid Derivative Biosynthesis; Secondary Metabolite Biosynthesis

Contained in: superpathway of flavones and derivatives biosynthesis